Organism: Bos taurus
Type: enzyme
EC: 2.7.1.149
General function: Involved in 1-phosphatidylinositol-5-phosphate 4-kinase
Specific function: May play an important role in the production of Phosphatidylinositol bisphosphate (PIP2), in the endoplasmic reticulum.

## Associated metabolites
ADP

## Pathways
Phosphatidylinositol Phosphate Metabolism (SMP0087258)

Protein: Phosphatidylinositol-5-phosphate 4-kinase type-2 gamma (gene PIP4K2C, UniProt Q0P5F7, BMDBP01177)